Target: SAV1
Organism: Homo sapiens
Identifier: Q9H4B6
Protein name: Protein salvador homolog 1

Regulation collected from pathway and interaction resources:
STK3 (Serine/threonine-protein kinase 3) activates SAV1 [HINT, HPRD, HuRI, IntAct, Lit-BM-17, PhosphoPoint, PhosphoSite, SIGNOR, SPIKE, iPTMnet; PMID 15688006, 16930133, 20562859, 20920251, 24255178, 24366813, 29063833, 32707033, 33961781, 21988832, 32296183, 17379520, 23455922, 26186194, 21944251, 17145710]
STK4 (Serine/threonine-protein kinase 4) activates SAV1 [DIP, HINT, HPRD, IntAct, Lit-BM-17, SIGNOR, SPIKE; PMID 17517604, 16930133, 20562859, 20920251, 23386615, 24255178, 24366813, 33961781, 23455922, 25692647, 26186194, 17145710]
STK25 (Serine/threonine-protein kinase 25) inhibits SAV1 [REACH, SIGNOR; PMID 32292165]
Signalling regulators without a cited paper, each inhibits SAV1: WTIP [KEGG]
AR (Androgen receptor) regulates transcription of SAV1 [HTRIdb; PMID 20610535]
Phosphorylation at Thr26 by STK25 [REACH, SIGNOR; PMID 32292165]; STK3 [HPRD, PhosphoSite]
Phosphorylation at Ser27 by STK3 [PhosphoSite]
Phosphorylation at Ser36 by STK3 [PhosphoSite]
Phosphorylation at Ser269 by STK3 [PhosphoSite]
Binding partners, no direction known: HAX1 [HINT, IntAct; PMID 21567072, 22570112]; SAV1 [DIP, HINT, HPRD, IntAct; PMID 17517604, 16930133]

Intercellular roles and location: intracellular